ZNF148: innate immunity interactions
Curated in InnateDB. Organism: Homo sapiens.

ZNF148 interacts with CDKN1A (physical association). unspecified method, PMID 10899165; chromatin immunoprecipitation assay, epithelial cell, hepatoma cell, PMID 22214764
ZNF148 interacts with RNLS (physical association; RNLS dna). chromatin immunoprecipitation assay, epithelial cell, embryonic kidney cell line, PMID 25295465